Reaction: O2 + [reduced NADPH-hemoprotein reductase] + 1,4-Cineole <-> H2O + [oxidized NADPH-hemoprotein reductase] + 2-exo-Hydroxy-1,4-cineole (SABIO-RK)

Homo sapiens: unspecific monooxygenase (EC 1.14.14.1), CYP3A4 (P08684). Source: Roles of cytochrome P450 3A enzymes in the 2-hydroxylation of 1,4-cineole, a monoterpene cyclic ether, by rat and human liver microsomes (PMID 11695850).
  [reduced NADPH-hemoprotein reductase] + 1,4-Cineole + O2 => 2-exo-Hydroxy-1,4-cineole + [oxidized NADPH-hemoprotein reductase] + H2O; tissue liver; pH 7.4, 37 °C; concentration(1,4-Cineole) 1e-05 to 0.001 M, Vmax 0.05717 mol s^-1 mol^-1, concentration(unknown compound) 0.025 mg/ml, Vmax/Km(1,4-Cineole) 7.7e+04 M^-1 s^-1, Km(1,4-Cineole) 0.000743 M
  1,4-Cineole + O2 + [reduced NADPH-hemoprotein reductase] => [oxidized NADPH-hemoprotein reductase] + H2O + 2-exo-Hydroxy-1,4-cineole; recombinant; pH 7.4, 37 °C; Km(1,4-Cineole) 0.00045 M, concentration(1,4-Cineole) 1e-05 to 0.001 M, Vmax/Km(1,4-Cineole) 2.667e+05 M^-1 s^-1, concentration(unknown compound) 5e-08 M, Vmax 0.125 mol s^-1 mol^-1
Homo sapiens: unspecific monooxygenase (EC 1.14.14.1), CYP2A6 (P11509). Source: Roles of cytochrome P450 3A enzymes in the 2-hydroxylation of 1,4-cineole, a monoterpene cyclic ether, by rat and human liver microsomes (PMID 11695850).
  1,4-Cineole + [reduced NADPH-hemoprotein reductase] + O2 => H2O + 2-exo-Hydroxy-1,4-cineole + [oxidized NADPH-hemoprotein reductase]; recombinant; pH 7.4, 37 °C; Vmax/Km(1,4-Cineole) 1.1e+05 M^-1 s^-1, Km(1,4-Cineole) 0.00053 M, Vmax 0.05833 mol s^-1 mol^-1, concentration(1,4-Cineole) 1e-05 to 0.001 M, concentration(unknown compound) 5e-08 M
Homo sapiens: unspecific monooxygenase (EC 1.14.14.1), CYP2B6 (P20813). Source: Roles of cytochrome P450 3A enzymes in the 2-hydroxylation of 1,4-cineole, a monoterpene cyclic ether, by rat and human liver microsomes (PMID 11695850).
  O2 + 1,4-Cineole + [reduced NADPH-hemoprotein reductase] => H2O + 2-exo-Hydroxy-1,4-cineole + [oxidized NADPH-hemoprotein reductase]; recombinant; pH 7.4, 37 °C; Vmax/Km(1,4-Cineole) 1.567e+05 M^-1 s^-1, concentration(1,4-Cineole) 1e-05 to 0.001 M, concentration(unknown compound) 5e-08 M, Vmax 0.05667 mol s^-1 mol^-1, Km(1,4-Cineole) 0.00036 M
Rattus rattus: unspecific monooxygenase (EC 1.14.14.1), Cyp3a1 (P04800), Cyp3a2 (P05183). Source: Roles of cytochrome P450 3A enzymes in the 2-hydroxylation of 1,4-cineole, a monoterpene cyclic ether, by rat and human liver microsomes (PMID 11695850).
  [reduced NADPH-hemoprotein reductase] + O2 + 1,4-Cineole => [oxidized NADPH-hemoprotein reductase] + 2-exo-Hydroxy-1,4-cineole + H2O; tissue liver; pH 7.4, 37 °C; concentration(unknown compound) 0.025 mg/ml, Vmax/Km(1,4-Cineole) 8167 M^-1 s^-1, concentration(1,4-Cineole) 1e-05 to 0.001 M, Vmax 0.0085 mol s^-1 mol^-1, Km(1,4-Cineole) 0.001033 M
  O2 + [reduced NADPH-hemoprotein reductase] + 1,4-Cineole => [oxidized NADPH-hemoprotein reductase] + 2-exo-Hydroxy-1,4-cineole + H2O; tissue liver; pH 7.4, 37 °C; Vmax/Km(1,4-Cineole) 6167 M^-1 s^-1, Vmax 0.006833 mol s^-1 mol^-1, Km(1,4-Cineole) 0.001123 M, concentration(unknown compound) 0.025 mg/ml, concentration(1,4-Cineole) 1e-05 to 0.001 M